A drug group

Class
  Antineoplastic
  DG02018  Antimetabolite
  DG01958  Nucleic acid derivative, antineoplastic
  DG01935  Fluoropyrimidine antineoplastic
  Metabolizing enzyme substrate
  DG02984  DPYD substrate

Name of this drug group: Fluorouracil
KEGG drug group DG00687

Members
  D00584  Fluorouracil (JP19/USP/INN)  <JP/US>
  D07974  Fluorouracil sodium salt

Comment
  ATC code: L01BC02
